Pathway figure: Combined Effects of Exercise and Denosumab Treatment on Local Failure in Post-menopausal Osteoporosis–Insights from Bone Remodelling Simulations Accounting for Mineralisation and Damage
Paper: Combined Effects of Exercise and Denosumab Treatment on Local Failure in Post-menopausal Osteoporosis–Insights from Bone Remodelling Simulations Accounting for Mineralisation and Damage. Javier Martínez-Reina, et al. Front Bioeng Biotechnol. 2021;9:635056. PMC8212042, F1
Text mining of the figure suggests these Homo sapiens genes: KIF22, OBP2A, TNFSF11, TGFB1, TGFB2, TGFB3, BTF3P11, TNFRSF11B, ONECUT2, TNFRSF11A

Caption: Schematic representation of the mechanistic PK-PD model: bone cell differentiation stages along with biochemical and biomechanical interactions are presented. Subcutaneous injection of denosumab leads to distribution of the drug into the central compartment where it interacts with the RANK-RANKL-OPG pathway (red arrow between Obp and Ocp). The latter interactions are accounted for via competitive binding reactions. The mineralisation of osteoid is shown in orange.
